MNXR204152: reaction in the MetaNetX namespace

Reaction: UDP + keratan sulfate II biosynthesis, precursor 5 + 2 H(+) = UDP-N-acetyl-alpha-D-glucosamine + keratan sulfate II biosynthesis, precursor 4
Mass and charge balanced.
Compounds:
- UDP (MNXM1102128; chebi:58223), C9H11N2O12P2, charge -3, SMILES O=C1C=CN([C@@H]2O[C@H](COP(=O)([O-])OP(=O)([O-])[O-])[C@@H](O)[C@H]2O)C(=O)N1
- keratan sulfate II biosynthesis, precursor 5 (MNXM1560653; vmhM:ksii_core4_pre5), C66H103N7O46, charge -6, SMILES CC([O-])=NC1C(O)C[C@@](O[C@@H]2[C@H](O)[C@@H](O)[C@@H](O[C@@H]3[C@@H](O)[C@H](N=C(C)[O-])[C@H](O[C@@H]4[C@@H](O)[C@H](N=C(C)[O-])[C@H](O[C@@H]5[C@H](O)[C@@H](N=C(C)[O-])C(OC[C@H](N)C(=O)O)O[C@@H]5CO)O[C@H]4CO)O[C@H]3CO)O[C@@H]2CO)(C(=O)O)OC1C(O[C@@H]1O[C@@H](CO)[C@H](O[C@H]2O[C@H](CO)[C@H](O[C@@H]3O[C@@H](CO)[C@H](O)[C@@H](O)[C@@H]3N=C(C)[O-])[C@H](O)[C@H]2O)[C@@H](O)[C@@H]1N=C(C)[O-])C(O)CO
- H(+) (MNXM1; mnx:PROTON), H, charge 1, SMILES [H+]
- UDP-N-acetyl-alpha-D-glucosamine (MNXM1104529; chebi:57705), C17H25N3O17P2, charge -2, SMILES CC(=O)N[C@H]1[C@@H](OP(=O)([O-])OP(=O)([O-])OC[C@H]2O[C@@H](N3C=CC(=O)NC3=O)[C@H](O)[C@@H]2O)O[C@H](CO)[C@@H](O)[C@@H]1O
- keratan sulfate II biosynthesis, precursor 4 (MNXM1560652; vmhM:ksii_core4_pre4), C58H91N6O41, charge -5, SMILES CC([O-])=NC1C(O)C[C@@](O[C@@H]2[C@H](O)[C@@H](O)[C@@H](O[C@@H]3[C@@H](O)[C@H](N=C(C)[O-])[C@H](O[C@@H]4[C@@H](O)[C@H](N=C(C)[O-])[C@H](O[C@@H]5[C@H](O)[C@@H](N=C(C)[O-])C(OC[C@H](N)C(=O)O)O[C@@H]5CO)O[C@H]4CO)O[C@H]3CO)O[C@@H]2CO)(C(=O)O)OC1C(O[C@@H]1O[C@@H](CO)[C@H](O[C@H]2O[C@H](CO)[C@H](O)[C@H](O)[C@H]2O)[C@@H](O)[C@@H]1N=C(C)[O-])C(O)CO

The same reaction in each source database:
- VMH AG13T17g: UDP-N-acetyl-alpha-D-glucosamine(2-) + keratan sulfate II biosynthesis, precursor 4 => h + UDP + keratan sulfate II biosynthesis, precursor 5
